Relations of Homo sapiens CNTN4 in Comparative Toxicogenomics Database, through Pathway Commons
Pathway Commons computed the links between genes from records about chemicals. Many just mean that two genes share a chemical or a treatment in the cited papers.

CNTN4 has its expression controlled by NOG [PMID 27188386].
CNTN4 is affected by 4,4'-sulfonyldiphenol [PMID 31601247]; CGP 52608 [PMID 28238834]; aflatoxin B1 [PMID 27153756, 28458013, 30157460]; all-trans-retinoic acid [PMID 21934132, 23724009]; aristolochic acid A [PMID 33212167]; benzo[a]pyrene [PMID 26314263, 27901495]; benzo[e]pyrene [PMID 30157460]; bisphenol A [PMID 31601247]; cadmium atom [PMID 21120746]; dorsomorphin [PMID 27188386]; fulvestrant [PMID 31601247]; malathion [PMID 37047231]; methapyrilene [PMID 30157460]; methylmercury chloride [PMID 26272509, 27188386, 28001369]; nickel atom [PMID 24768652, 25583101]; ochratoxin A [PMID 26314263]; paracetamol [PMID 26690555]; perfluorooctanoic acid [PMID 36326898]; valproic acid [PMID 29154799].
CNTN4 is in a complex with RORA.